Receptor: ITLN1
Organism: Homo sapiens
Protein name: Intelectin-1

Ligands in cell-cell communication lists:
- EFNB1 (Ephrin-B1): listed by Cellinker (via LIANA), NicheNet v2